Glycogen biosynthesis in Mannheimia succiniciproducens (strain KCTC 0769BP / MBEL55E)

Class: Glycan biosynthesis

Member: Glycogen synthase, gene glgA (MS1120), UniProt Q65TI3, EC 2.4.1.21
  [(1->4)-alpha-D-glucosyl](n) + ADP-alpha-D-glucose = [(1->4)-alpha-D-glucosyl](n+1) + ADP + H(+) [RHEA:18189]
  Function: Synthesizes alpha-1,4-glucan chains using ADP-glucose.
  Evidence for the pathway: by sequence model
Member: 1,4-alpha-glucan branching enzyme GlgB, gene glgB (MS1123), UniProt Q65TI0, EC 2.4.1.18
  Transfers a segment of a (1->4)-alpha-D-glucan chain to a primary hydroxy group in a similar glucan chain.
  Evidence for the pathway: by sequence model
Member: Glucose-1-phosphate adenylyltransferase, gene glgC (MS1121), UniProt Q65TI2, EC 2.7.7.27
  alpha-D-glucose 1-phosphate + ATP + H(+) = ADP-alpha-D-glucose + diphosphate [RHEA:12120]
  Evidence for the pathway: by sequence model
